EC 3.4.24.28: bacillolysin

Other names: Bacillus metalloendopeptidase; Bacillus subtilis neutral proteinase; megateriopeptidase
Class: Hydrolases (EC 3.-.-.-) > Acting on peptide bonds (peptidases) (EC 3.4.-.-) > Metalloendopeptidases (EC 3.4.24.-)
Reaction catalysed:
- Similar, but not identical, to that of thermolysin
Comments:
- Variants of this enzyme have been found in species of Bacillus including B.subtilis, B.amyloliquefaciens, B.megaterium, B.mesentericus, B.cereus and B.stearothermophilus.
- Belongs to peptidase family M4.
- Formerly EC 3.4.24.4.
Cofactors recorded on its proteins: Ca(2+) (10), Zn(2+) (10)

Swiss-Prot proteins (10 in 10 organisms):
- Bacillus amyloliquefaciens (Bacillus velezensis): npr (P06832)
- Bacillus caldolyticus: npr (P23384)
- Bacillus cereus: npr (P05806)
- Bacillus pumilus (Bacillus mesentericus): nprE (P68734)
- Bacillus subtilis (strain 168): nprE (P68736)
- Bacillus subtilis subsp. amylosacchariticus: nprE (P68735)
- Brevibacillus brevis (Bacillus brevis): npr (P43263)
- Paenibacillus polymyxa (Bacillus polymyxa): npr (P29148)
- Priestia megaterium (strain ATCC 14581 / DSM 32 / CCUG 1817 / JCM 2506 / NBRC 15308 / NCIMB 9376 / NCTC 10342 / NRRL B-14308 / VKM B-512 / Ford 19) (Bacillus megaterium): nprM (P0CH29)
- Priestia megaterium (strain DSM 319 / IMG 1521) (Bacillus megaterium): nprM (D5DEH5)
